EC 2.3.1.47: 8-amino-7-oxononanoate synthase (BRENDA) (part 2 of 2)
Reaction: pimeloyl-[acyl-carrier protein] + L-alanine = 8-Amino-7-oxononanoate + CO2 + holo-[acyl-carrier protein]

IC50:
- 0.00059 mM for methyl 3-[8-[(4-methylphenyl)amino]-5,6-dioxo-5,6-dihydronaphthalen-2-yl]propanoate (pH 7.5, 30°C); Arabidopsis thaliana [Cho 2012]
- 0.00063 mM for methyl 3-[8-[(4-fluorophenyl)amino]-5,6-dioxo-5,6-dihydronaphthalen-2-yl]propanoate (pH 7.5, 30°C); Arabidopsis thaliana [Cho 2012]
- 0.0011 mM for methyl 3-[8-(1H-inden-3-yl)-5,6-dioxo-5,6-dihydronaphthalen-2-yl]propanoate (pH 7.5, 30°C); Arabidopsis thaliana [Cho 2012]
- 0.0013 mM for 4-(1H-inden-3-yl)naphthalene-1,2-dione (pH 7.5, 30°C); Arabidopsis thaliana [Cho 2012]
- 0.0021 mM for 5-hydroxy-2-methylnaphthalene-1,4-dione (pH 7.5, 30°C); Arabidopsis thaliana [Cho 2012]
- 0.0033 mM for naphthalene-1,2-dione (pH 7.5, 30°C); Arabidopsis thaliana [Cho 2012]
- 0.0044 mM for 5,8-dihydronaphthalene-1,4-dione (pH 7.5, 30°C); Arabidopsis thaliana [Cho 2012]
- 0.0044 mM for 5,8-dihydroxynaphthalene-1,4-dione (pH 7.5, 30°C); Arabidopsis thaliana [Cho 2012]
- 0.0044 mM for methyl 3-(5,6-dioxo-5,6-dihydronaphthalen-2-yl)propanoate (pH 7.5, 30°C); Arabidopsis thaliana [Cho 2012]
- 0.0096 mM for 5-hydroxynaphthalene-1,4-dione (pH 7.5, 30°C); Arabidopsis thaliana [Cho 2012]
- 0.011 mM for 2,3-dichloronaphthalene-1,4-dione (pH 7.5, 30°C); Arabidopsis thaliana [Cho 2012]
- 0.011 mM for 5,10-dioxo-5,10-dihydronaphtho[2,3-b][1,4]dithiine-2,3-dicarbonitrile (pH 7.5, 30°C); Arabidopsis thaliana [Cho 2012]
- 0.01985 mM for triphenyltin acetate (pH 7.5, 37°C); Arabidopsis thaliana [Hwang 2010]
- 0.037 mM for 3-[[4-(benzylamino)phenyl]disulfanyl]-1H-1,2,4-triazole-1-carboxamide (pH 7.5, 30°C, recombinant enzyme); Arabidopsis thaliana [Hahn 2015]
- 0.041 mM for N-[dichloro(fluoro)-l4-sulfanyl]-N',N'-dimethyl-N-phenylsulfuric diamide (pH 7.5, 30°C); Arabidopsis thaliana [Cho 2012]
- 0.042 mM for 2-(furan-2-yl)-1H-benzimidazole (pH 7.5, 30°C); Arabidopsis thaliana [Cho 2012]
- 0.047 mM for N-[dichloro(fluoromethyl)-lambda4-sulfanyl]-N',N'-dimethyl-N-(4-methylphenyl)sulfuric diamide (pH 7.5, 30°C); Arabidopsis thaliana [Cho 2012]
- 0.054 mM for 2-[(trichloromethyl)sulfanyl]-3a,4,7,7a-tetrahydro-1H-isoindole-1,3(2H)-dione (pH 7.5, 30°C); Arabidopsis thaliana [Cho 2012]
- 0.055 mM for 3-([4-[(3,4-difluorophenyl)amino]phenyl]disulfanyl)-1H-1,2,4-triazole-1-carboxamide (pH 7.5, 30°C, recombinant enzyme); Arabidopsis thaliana [Hahn 2015]
- 0.056 mM for 2-[(1,1,2,2-tetrachloroethyl)sulfanyl]-3a,4,7,7a-tetrahydro-1H-isoindole-1,3(2H)-dione (pH 7.5, 30°C); Arabidopsis thaliana [Cho 2012]
- 0.063 mM for N-(2-fluorophenyl)-3-(phenyldisulphanyl)-1H-1,2,4-triazole-1-carboxamide (pH 7.5, 30°C, recombinant enzyme); Arabidopsis thaliana [Hahn 2015]
- 0.07 mM for 3-([4-[(4-nitrophenyl)amino]phenyl]disulfanyl)-1H-1,2,4-triazole-1-carboxamide (pH 7.5, 30°C, recombinant enzyme); Arabidopsis thaliana [Hahn 2015]
- 0.073 mM for 3-([4-[(4-fluorophenyl)amino]phenyl]disulfanyl)-1H-1,2,4-triazole-1-carboxamide (pH 7.5, 30°C, recombinant enzyme); Arabidopsis thaliana [Hahn 2015]

KM:
- stopped-flow kinetics of enzyme interaction with L-alanine and D-alanine, steady-state kinetics and thermodynamics; Mycobacterium tuberculosis [Bhor 2006]
- the recombinant KAPA synthase obeys Michaelis-Menten kinetics with respect to pimeloyl-CoA and L-Ala; Arabidopsis thaliana [Pinon 2005]
- 0.001 mM for pimeloyl-CoA; Lysinibacillus sphaericus [Ploux 1992]
- 0.0013 mM for (S)-8-amino-7-oxononanoic acid (calculated from the competitive and uncompetitive constants and the substrate concentration determined in inhibitor experiments, 37°C, pH 8.6); Mycobacterium tuberculosis [Mann 2009]
- 0.0014 mM for S-adenosyl-L-methionine (calculated from the competitive and uncompetitive constants and the substrate concentration determined in inhibitor experiments, 37°C, pH 8.6); Mycobacterium tuberculosis [Mann 2009]
- 0.0015 mM for pimeloyl-CoA; Lysinibacillus sphaericus [Ploux 1996]
- 0.0015 mM for pimeloyl-CoA (pH 7.7, 25°C, recombinant enzyme); Mycobacterium tuberculosis [Bhor 2006]
- 0.0016 mM for pimeloyl-CoA (pH 7.5, 30°C, recombinant enzyme); Arabidopsis thaliana [Pinon 2005]
- 0.002 mM for L-alanine; Lysinibacillus sphaericus [Ploux 1996]
- 0.01 mM for pimeloyl-CoA (5-aminolevulinate synthase-fusion protein (single chain chimeric dimer), pH 7.5, 30°C); Escherichia coli [Turbeville 2011]
- 0.01 mM for pimeloyl-CoA (pH 6.0, 60°C); Aquifex aeolicus [Kubota 2012]
- 0.02 mM for pimeloyl-CoA (pH 6.0, 60°C); Geobacillus kaustophilus [Kubota 2012]
- 0.025 mM for pimeloyl-CoA; Escherichia coli [Webster 2000]
- 0.025 mM for pimeloyl-CoA (pH not specified in the publication, temperature not specified in the publication); Escherichia coli [Kubota 2012]
- 0.025 mM for pimeloyl-CoA (wild type protein, pH not specified in the publication, temperature not specified in the publication); Escherichia coli [Turbeville 2011]
- 0.03 mM for pimeloyl-CoA (pH 6.0, 60°C); Symbiobacterium thermophilum [Kubota 2012]
- 0.07 mM for pimeloyl-CoA; Escherichia coli [Webster 1998]
- 0.09 mM for L-alanine (pH 6.0, 60°C); Geobacillus kaustophilus [Kubota 2012]
- 0.2015 mM for D-alanine (pH 7.7, 25°C, recombinant enzyme, with pimeloyl-CoA); Mycobacterium tuberculosis [Bhor 2006]
- 0.23 mM for L-alanine (pH 6.0, 60°C); Aquifex aeolicus [Kubota 2012]
- 0.25 mM for L-alanine (5-aminolevulinate synthase-fusion protein (single chain chimeric dimer), pH 7.5, 30°C); Escherichia coli [Turbeville 2011]
- 0.4675 mM for L-alanine (pH 7.7, 25°C, recombinant enzyme, with pimeloyl-CoA); Mycobacterium tuberculosis [Bhor 2006]
- 0.5 mM for L-alanine; Escherichia coli [Webster 2000]
- 0.5 mM for L-alanine (pH not specified in the publication, temperature not specified in the publication); Escherichia coli [Kubota 2012]
- 0.5 mM for L-alanine (wild type protein, pH not specified in the publication, temperature not specified in the publication); Escherichia coli [Turbeville 2011]
- 0.9 mM for L-alanine; Escherichia coli [Webster 1998]
- 1.4 mM for L-alanine (pH 7.5, 30°C, recombinant enzyme); Arabidopsis thaliana [Pinon 2005]
- 2.28 mM for L-alanine (pH 6.0, 60°C); Symbiobacterium thermophilum [Kubota 2012]
- 3 mM for L-alanine; Lysinibacillus sphaericus [Ploux 1992]

kcat:
- 0.000833 s-1 for pimeloyl-CoA; Escherichia coli [Webster 1998]
- 0.001 s-1 for pimeloyl-CoA; Escherichia coli [Webster 2000]
- 0.0036 s-1 for D-alanine (pH 7.7, 25°C, recombinant enzyme, with pimeloyl-CoA); Mycobacterium tuberculosis [Bhor 2006]
- 0.004 s-1 for pimeloyl-CoA (pH 7.7, 25°C, recombinant enzyme); Mycobacterium tuberculosis [Bhor 2006]
- 0.005 s-1 for pimeloyl-CoA; Lysinibacillus sphaericus [Ploux 1996]
- 0.007 s-1 for L-alanine (pH 7.7, 25°C, recombinant enzyme, with pimeloyl-CoA); Mycobacterium tuberculosis [Bhor 2006]
- 0.028 s-1 for L-alanine (5-aminolevulinate synthase-fusion protein (single chain chimeric dimer), pH 7.5, 30°C); Escherichia coli [Turbeville 2011]
- 0.06 s-1 for L-alanine (wild type protein, pH not specified in the publication, temperature not specified in the publication); Escherichia coli [Turbeville 2011]
- 0.1 s-1 for pimeloyl-CoA (pH 7.5, 30°C, recombinant enzyme); Arabidopsis thaliana [Pinon 2005]
- 0.11 s-1 for L-alanine (pH 7.5, 30°C, recombinant enzyme); Arabidopsis thaliana [Pinon 2005]
- 0.5 s-1 for pimeloyl-CoA; Lysinibacillus sphaericus [Ploux 1992]

kcat/KM:
- 0.014 mM-1 s-1 for L-alanine (pH 6.0, 60°C); Symbiobacterium thermophilum [Kubota 2012]
- 0.11 mM-1 s-1 for L-alanine (5-aminolevulinate synthase-fusion protein (single chain chimeric dimer), pH 7.5, 30°C); Escherichia coli [Turbeville 2011]
- 0.12 mM-1 s-1 for L-alanine (wild type protein, pH not specified in the publication, temperature not specified in the publication); Escherichia coli [Turbeville 2011]
- 0.984 mM-1 s-1 for L-alanine (pH 6.0, 60°C); Geobacillus kaustophilus [Kubota 2012]
- 1.5 mM-1 s-1 for pimeloyl-CoA (pH 6.0, 60°C); Symbiobacterium thermophilum [Kubota 2012]
- 2.33 mM-1 s-1 for pimeloyl-CoA (wild type protein, pH not specified in the publication, temperature not specified in the publication); Escherichia coli [Turbeville 2011]
- 2.4 mM-1 s-1 for pimeloyl-CoA (pH not specified in the publication, temperature not specified in the publication); Escherichia coli [Kubota 2012]
- 2.67 mM-1 s-1 for pimeloyl-CoA (5-aminolevulinate synthase-fusion protein (single chain chimeric dimer), pH 7.5, 30°C); Escherichia coli [Turbeville 2011]
- 213 mM-1 s-1 for pimeloyl-CoA (pH 6.0, 60°C); Aquifex aeolicus [Kubota 2012]
- 4.9 mM-1 s-1 for pimeloyl-CoA (pH 6.0, 60°C); Geobacillus kaustophilus [Kubota 2012]
- 7.33 mM-1 s-1 for L-alanine (pH 6.0, 60°C); Aquifex aeolicus [Kubota 2012]

Specific activity:
- activity in biotin mutants; Escherichia coli [Eidenberg 1968]
- crude cell-extracts from various organism; Lysinibacillus sphaericus, Lipomyces starkeyi, Sporidiobolus salmonicolor, Sporobolomyces coprophilus, Alcaligenes faecalis, Bacillus subtilis, Escherichia coli, Enterobacter cloacae, Kocuria rosea, Pseudomonas fluorescens, Klebsiella aerogenes, Citrobacter freundii, Erwinia aroidea [Izumi 1981, Izumi 1973a]
- 0.00016 µmol/min/mg; Pseudomonas fluorescens [Izumi 1973a]
- 0.00225 µmol/min/mg (partially purified enzyme); Lysinibacillus sphaericus [Izumi 1973b]
- 0.032 µmol/min/mg (glycine, pimeloyl-CoA, pH 6.0, 60°C); Symbiobacterium thermophilum [Kubota 2012]
- 0.071 µmol/min/mg (L-alanine, pimeloyl-CoA, pH 6.0, 60°C); Geobacillus kaustophilus [Kubota 2012]
- 0.078 µmol/min/mg (L-alanine, pimeloyl-CoA, pH 6.0, 60°C); Symbiobacterium thermophilum [Kubota 2012]
- 0.09-0.1 µmol/min/mg (purified recombinant enzyme); Arabidopsis thaliana [Pinon 2005]
- 0.272 µmol/min/mg (L-alanine, acetyl-CoA, pH 6.0, 60°C); Symbiobacterium thermophilum [Kubota 2012]
- 0.67 µmol/min/mg; Lysinibacillus sphaericus [Ploux 1992]
- 0.897 µmol/min/mg (glycine, acetyl-CoA, pH 6.0, 60°C); Symbiobacterium thermophilum [Kubota 2012]
- 2.46 µmol/min/mg (L-alanine, pimeloyl-CoA, pH 6.0, 60°C); Aquifex aeolicus [Kubota 2012]

Function:
- the structure reveals an incomplete dimer, and the active site organization is similar to, but distinct from Escherichia coli 8-amino-7-oxononanoate synthase (EcAONS). Pyridoxal 5'-phosphate binding site residues His129, Lys235, and His200 are essential for MsBioF activity in vivo and residue Glu171 plays an important, but not essential role in MsBioF activity. The N-terminus (residues 1-37) is also essential for MsBioF activity in vivo, structure homology modeling and structure-function analysis of MsBioF, overview; Mycolicibacterium smegmatis [Fan 2015]
- metabolism (the enzyme is essential for mycobacterial growth and plays a key role as the gatekeeper of the biotin biosynthesis pathway, catalyzing the first committed step, decarboxylative condensation of L-alanine with pimeloyl-CoA to form 7-oxo-8-aminopelargonic acid); Mycolicibacterium smegmatis [Fan 2014, Fan 2015]

Localisation:
- cytosol; Arabidopsis thaliana [Pinon 2005]

Source tissue:
- leaf; Arabidopsis thaliana [Hahn 2015]
- root (expressed in most tissue); Arabidopsis thaliana [Hwang 2010]
- stem (expressed in most tissue); Arabidopsis thaliana [Hwang 2010]

Variants:
- functional complementation of an Escherichia coli mutant deficient in KAPA synthase reaction; Arabidopsis thaliana [Pinon 2005]
- natural mutants with altered enzyme activity; Escherichia coli [Eidenberg 1968]
- K236A (active site lysine involved in the Schiff base linkage with the PLP cofactor); Escherichia coli [Turbeville 2011]

Subunits:
- comparison of the AONS active site in the apo-enzyme, the holo-enzyme, the difluoro-adduct, and the product aldimine, overview; Escherichia coli [Alexeev 2006]
- dimer, active site is formed at the interface between the monomers; Escherichia coli [Alexeev 1998]
- homodimer with each monomer consisting of 3 domains; Escherichia coli [Webster 1998]
- x * 37000, SDS-PAGE; Escherichia coli, Bacillus subtilis [Manandhar 2018]
- x * 42000, recombinant His-tagged enzyme, SDS-PAGE; Mycolicibacterium smegmatis [Fan 2014]
- x * 42000, recombinant His-tagged enzyme, SDS-PAGE, x * 42249, recombinant His-tagged enzyme, mass spectrometry, x * 42194, amino acid sequence calculation; Mycobacterium tuberculosis [Bhor 2006]
- x * 42500, calculated from amino acid sequence; Bacillus subtilis [Manandhar 2018]
- x * 43100, calculated from amino acid sequence; Escherichia coli [Manandhar 2018]
- x * 44000, SDS-PAGE; Escherichia coli, Geobacillus kaustophilus [Kubota 2012]
- x * 45000, SDS-PAGE; Acetivibrio thermocellus, Aquifex aeolicus, Thermosynechococcus vestitus [Kubota 2012]
- x * 46000, SDS-PAGE; Symbiobacterium thermophilum [Kubota 2012]
- x * 51300, calculated from 98200, SDS-PAGE of maltose binding protein fusion protein; Arabidopsis thaliana [Hwang 2010]
- dimer (2 * ?); Escherichia coli [Mann 2009]
- dimer (2 * ?, modeling with Escherichia coli enzyme as template); Mycobacterium tuberculosis [Mann 2009]
- dimer (the structure reveals an incomplete dimer, three-dimensional structure of apoenzyme, overview); Mycolicibacterium smegmatis [Fan 2015]
- homodimer (2 x 40000, SDS-PAGE); Escherichia coli [Turbeville 2011]
- monomer (1 * 41000, SDS-PAGE); Lysinibacillus sphaericus [Ploux 1992]
- monomer (1 * 41690, native enzyme with bound cofactor, mass spectrometry); Escherichia coli [Alexeev 2006]
- monomer (1 * 52171, amino acid sequence calculation); Arabidopsis thaliana [Pinon 2005]

Molecular weight:
- amino acid composition; Lysinibacillus sphaericus [Ploux 1992]
- amino acid sequence; Escherichia coli [Otsuka 1988, Alexeev 1998]
- 41000 Da; Escherichia coli [Webster 1998]
- 41000 Da (1 * 41000, SDS-PAGE); Lysinibacillus sphaericus [Ploux 1992]
- 41600 Da (calculated from nucleotide sequence); Escherichia coli [Otsuka 1988]
- 41690 Da (1 * 41690, native enzyme with bound cofactor, mass spectrometry); Escherichia coli [Alexeev 2006]
- 41740 Da (electrospray mass spectrometry, holoenzyme); Escherichia coli [Webster 2000]
- 42000 Da (x * 42000, recombinant His-tagged enzyme, SDS-PAGE); Mycolicibacterium smegmatis [Fan 2014]
- 42000 Da (x * 42000, recombinant His-tagged enzyme, SDS-PAGE, x * 42249, recombinant His-tagged enzyme, mass spectrometry, x * 42194, amino acid sequence calculation); Mycobacterium tuberculosis [Bhor 2006]
- 42194 Da (x * 42000, recombinant His-tagged enzyme, SDS-PAGE, x * 42249, recombinant His-tagged enzyme, mass spectrometry, x * 42194, amino acid sequence calculation); Mycobacterium tuberculosis [Bhor 2006]
- 42249 Da (x * 42000, recombinant His-tagged enzyme, SDS-PAGE, x * 42249, recombinant His-tagged enzyme, mass spectrometry, x * 42194, amino acid sequence calculation); Mycobacterium tuberculosis [Bhor 2006]
- 44000 Da (x * 44000, SDS-PAGE); Escherichia coli, Geobacillus kaustophilus [Kubota 2012]
- 45000 Da (x * 45000, SDS-PAGE); Acetivibrio thermocellus, Aquifex aeolicus, Thermosynechococcus vestitus [Kubota 2012]
- 46000 Da (gel filtration); Lysinibacillus sphaericus [Ploux 1992]
- 46000 Da (x * 46000, SDS-PAGE); Symbiobacterium thermophilum [Kubota 2012]
- 50000 Da (recombinant His-tagged enzyme, gel filtration); Arabidopsis thaliana [Pinon 2005]
- 51300 Da (x * 51300, calculated from 98200, SDS-PAGE of maltose binding protein fusion protein); Arabidopsis thaliana [Hwang 2010]
- 52171 Da (1 * 52171, amino acid sequence calculation); Arabidopsis thaliana [Pinon 2005]

pH optimum:
- pI: 5.2; Lysinibacillus sphaericus [Ploux 1992]
- pI: 7.0; Escherichia coli [Otsuka 1988]
- 7; Lysinibacillus sphaericus [Izumi 1973b]
- 7 (assay at); Escherichia coli, Lysinibacillus sphaericus [Eidenberg 1968, Ploux 1992, Ploux 1996, Ploux 1999]
- 7.5 (assay at); Escherichia coli, Arabidopsis thaliana [Webster 2000, Pinon 2005, Hahn 2015]
- 7.7 (assay at); Mycobacterium tuberculosis [Bhor 2006]

pH range:
- 6.3-7.6; Escherichia coli [Otsuka 1988]
- 6.5-7.5 (about half-maximal activity at pH 6.5 and pH 7.5); Lysinibacillus sphaericus [Izumi 1973b]

Temperature optimum:
- 25 °C (assay at); Mycobacterium tuberculosis [Bhor 2006]
- 30 °C; Escherichia coli [Kubota 2012]
- 30 °C (assay at); Escherichia coli, Arabidopsis thaliana [Webster 2000, Pinon 2005, Hahn 2015]
- 37 °C (assay at); Escherichia coli, Lysinibacillus sphaericus [Eidenberg 1968, Ploux 1992, Izumi 1973b]
- 50-60 °C; Symbiobacterium thermophilum, Acetivibrio thermocellus, Aquifex aeolicus, Thermosynechococcus vestitus, Geobacillus kaustophilus [Kubota 2012]
- 60 °C; Lysinibacillus sphaericus [Izumi 1973b]

Temperature range:
- 45-65 °C (about half-maximal activity at 45°C and 65°C); Lysinibacillus sphaericus [Izumi 1973b]

Thermal stability:
- 40 °C (stable for one h); Escherichia coli [Kubota 2012]
- 55 °C (stable for one h); Symbiobacterium thermophilum [Kubota 2012]
- 60 °C (and below, stable); Lysinibacillus sphaericus [Izumi 1973b]
- 65 °C (stable for one h); Thermosynechococcus vestitus [Kubota 2012]
- 70 °C (stable for one h); Acetivibrio thermocellus [Kubota 2012]
- 70 °C (t1/2: 10 min); Lysinibacillus sphaericus [Izumi 1973b]
- 75 °C (stable for one h); Geobacillus kaustophilus [Kubota 2012]
- 80 °C (and above, inactivation); Lysinibacillus sphaericus [Izumi 1973b]
- 93 °C (stable for one h); Aquifex aeolicus [Kubota 2012]

Stability:
- EDTA stabilizes during purification; Lysinibacillus sphaericus [Ploux 1992]
- freeze-thawing inactivates; Lysinibacillus sphaericus [Ploux 1992]
- proteinase inhibitors, e.g. PMSF, pepstatin A, stabilize during purification; Lysinibacillus sphaericus [Ploux 1992]

Storage:
- -20°C, 0.01 M phosphate buffer, pH 7.0, 5 mM 2-mercaptoethanol, 5 months; Lysinibacillus sphaericus [Izumi 1973b]
- 0°C, several months; Lysinibacillus sphaericus [Ploux 1992]

Crystal structure:
- enzyme in complex with inhibitor trifluoroalanine, soaking of holo-enzyme crystals in a solution containing 10 mM L-trifluoroalanine and 10 mM pyridoxal-5'-phosphate in crystallization buffer containing 1.6 M ammonium sulfate and 200 mM 1,3-bis[tris(hydroxymethyl)methylamino]propane at pH 8.5, and rapidly frozen in liquid nitrogen, X-ray diffraction structure determination and analysis at 1.99 A resolution; Escherichia coli [Alexeev 2006]
- Mg2+ added for structure analysis of the holoenzyme; Escherichia coli [Webster 2000]
- pH 8.5; Escherichia coli [Webster 1998]
- pH 8.5-8.9, ammonium sulfate precipitation, apoenzyme, X-ray diffraction structure analysis with and without bound pyridoxyl-5'-phosphate, model, active site residues; Escherichia coli [Alexeev 1998, Webster 2000]
- purified recombinant enzyme, hanging-drop vapour diffusion, mixing of 0.002 ml of 5 mg/ml protein in 20 mM Tris-HCl pH 7.9, 100 mM NaCl, 2 mM DTT, with 0.002 ml of reservoir solution containing 150 mM DL-malic acid pH 7.4, 100 mM NaCl, 25% PEG 3350, equilibrqtion against 0.2 ml of reservoir solution, X-ray diffraction structure determination and analysis at 2.3 A resolution; Mycolicibacterium smegmatis [Fan 2014]
- pyridoxal-5'-phosphate-bound form, pH 7.5, precipitation with polyethylene glycol, 0.2 M (NH4)2SO4 , x-ray diffraction structure analysis; Lysinibacillus sphaericus [Spinelli 1996]
- the crystal structure of MsBioF is solved by molecular replacement using the structure of EcAONS, PDB code 1BS0, as the search model; Mycolicibacterium smegmatis [Fan 2015]

Cloning:
- bioF gene overexpression in Escherichia coli; Escherichia coli [Alexeev 1998, Webster 2000]
- bioF gene, expression in strain HMS174 (DE3); Escherichia coli [Webster 1998]
- expressed in Escherichia coli BL21(DE3) cells; Escherichia coli, Bacillus subtilis [Manandhar 2018]
- expressed in overproducing Escherichia coli strain C268/pTG3401; Lysinibacillus sphaericus [Ploux 1992]
- full length SxtA is expressed in Escherichia coli strain BAP1; Cylindrospermopsis raciborskii [Chun 2019]
- gene bioF, DNA and amino acid sequence determination and analysis, overexpression of His-tagged enzyme in Escherichia coli strain BL21(DE3); Arabidopsis thaliana [Pinon 2005]
- gene bioF, recombinant expression of the enzyme in Escherichia coli strain BL21-Gold (DE); Arabidopsis thaliana [Hahn 2015]
- gene bioF, recombinant His-tagged enzyme expression in Escherichia coli strain BL21(DE3); Mycolicibacterium smegmatis [Fan 2014]
- gene bioF, the enzyme coding gene is located between genes bioA(MSMEG 3188) and bioD (MSMEG 3190), recombinant His-tagged enzyme expression in Escherichia coli strain BL21(DE3); Mycolicibacterium smegmatis [Fan 2015]
- gene Rv1569, overexpression of His-tagged enzyme in Escherichia coli strain BL21(DE3); Mycobacterium tuberculosis [Bhor 2006]
- GST-fusion protein expressed in Escherichia coli JM109; Escherichia coli, Symbiobacterium thermophilum, Acetivibrio thermocellus, Aquifex aeolicus, Geobacillus kaustophilus [Kubota 2012]
- His-tagged protein and murine 5-aminolevulinate synthase-fusion protein (single chain chimeric dimer) expressed in Escherichia coli HU227, R872 and DH5alpha; Escherichia coli [Turbeville 2011]
- His-tagged protein expressed in Escherichia coli Rosetta-gami (DE3); Thermosynechococcus vestitus [Kubota 2012]
- histidine-tagged enzyme is expressed in Escherichia coli C268; Escherichia coli, Mycobacterium tuberculosis [Mann 2009]
- improved overexpression in Escherichia coli bioF- strain R874; Lysinibacillus sphaericus [Ploux 1996]
- maltose binding protein fusion protein expressed in Escherichia coli BL21-Gold(DE3); Arabidopsis thaliana [Hwang 2010]

Purification:
- from Escherichia coli DH5alpha, ammonium sulfate fractionation, gel filtration, hydrophobic interaction chromatography, ion exchange chromatography; Escherichia coli [Turbeville 2011]
- Glutathione Sepharose chromatography, GST-tag cleavage, Glutathione Sepharose chromatography; Acetivibrio thermocellus [Kubota 2012]
- Glutathione Sepharose chromatography, GST-tag cleavage, Glutathione Sepharose chromatography, gel filtration; Aquifex aeolicus [Kubota 2012]
- Glutathione Sepharose chromatography, GST-tag cleavage, Glutathione Sepharose chromatography, heat treatment with centrifugation; Symbiobacterium thermophilum [Kubota 2012]
- Glutathione Sepharose chromatography, GST-tag cleavage, Glutathione Sepharose chromatography, ion exchange chromatography; Escherichia coli, Geobacillus kaustophilus [Kubota 2012]
- immobilized metal ion affinity chromatography (Ni2+), His-tag cleavage, immobilized metal ion affinity chromatography (Ni2+), gel filtration; Thermosynechococcus vestitus [Kubota 2012]
- maltose binding protein affinity chromatography; Arabidopsis thaliana [Hwang 2010]
- native enzyme partially by subcellular fractionation, recombinant His-tagged enzyme from Escherichia coli strain BL21(DE3) by nickel affinity chromatography and gel filtration; Arabidopsis thaliana [Pinon 2005]
- Ni-NTA column chromatography; Escherichia coli [Manandhar 2018]
- partial; Pseudomonas fluorescens, Lysinibacillus sphaericus [Izumi 1973a, Izumi 1973b]
- recombinant enzyme from Escherichia coli strain BL21-Gold (DE); Arabidopsis thaliana [Hahn 2015]
- recombinant from E. coli; Escherichia coli [Alexeev 1998, Webster 2000]
- recombinant from E. coli overproducing strain; Lysinibacillus sphaericus [Ploux 1992, Izumi 1973b, Ploux 1996, Ploux 1999, Spinelli 1996]
- recombinant from overexpressing E. coli strain HMS174 (DE3); Escherichia coli [Webster 1998]
- recombinant His-tagged enzyme from Escherichia coli strain BL21(DE3) by nickel affiinity chromatography and gel filtration to homogeneity; Mycobacterium tuberculosis [Bhor 2006]
- recombinant His-tagged enzyme from Escherichia coli strain BL21(DE3) by nickel affinit chromatography, desalting gel filtration, and anion exchange chromatography followed by gel filtration, to over 95% purity; Mycolicibacterium smegmatis [Fan 2014]

Application:
- agriculture (8-amino-7-oxononanoate synthase triazolyl phenyl disulfide inhibitors as potential herbicides, overview); Arabidopsis thaliana [Hahn 2015]
- agriculture (possible target for design of inhibitors as herbicides and antibacterial agents); Lysinibacillus sphaericus [Ploux 1999]
- drug development (the enzyme is a target for development of drugs against mycobac-terial pathogens); Mycolicibacterium smegmatis [Fan 2015]
- medicine (enzyme is a potential target for antimycobacterial drugs); Escherichia coli, Mycobacterium tuberculosis [Mann 2009]

Names used:
- the enzyme belongs to subclass II of the aminotransferase family; Mycobacterium tuberculosis [Bhor 2006]
- the enzyme is a member of the alpha-oxoamine synthase enzyme family; Escherichia coli [Kerbarh 2006]
- 7,8-diaminopelargonic acid aminotransferase; Escherichia coli, Mycobacterium tuberculosis [Mann 2009]
- 7-KAP synthetase; Escherichia coli [Eidenberg 1968, Otsuka 1988]
- 7-keto-8-aminopelargonate synthase; Arabidopsis thaliana, Escherichia coli, Bacillus subtilis [Hahn 2015, Manandhar 2018]
- 7-keto-8-aminopelargonic acid synthase; Mycobacterium tuberculosis, Arabidopsis thaliana, Escherichia coli, Symbiobacterium thermophilum, Acetivibrio thermocellus, Aquifex aeolicus, Thermosynechococcus vestitus, Geobacillus kaustophilus, Mycolicibacterium smegmatis [Bhor 2006, Pinon 2005, Kubota 2012, Cho 2012, Hwang 2010, Fan 2014, Fan 2015]
- 8-amino-7-oxononanoate synthase; Escherichia coli, Symbiobacterium thermophilum, Acetivibrio thermocellus, Aquifex aeolicus, Thermosynechococcus vestitus, Geobacillus kaustophilus, Arabidopsis thaliana [Alexeev 2006, Turbeville 2011, Kubota 2012, Hwang 2010]
- AON synthase; Escherichia coli, Bacillus subtilis [Manandhar 2018]
- AONS; Escherichia coli, Arabidopsis thaliana, Daldinia eschscholtzii, Cylindrospermopsis raciborskii [Webster 1998, Alexeev 1998, Webster 2000, Kerbarh 2006, Alexeev 2006, Hahn 2015, Lin 2019, Chun 2019]
- AOP synthase; Lysinibacillus sphaericus [Ploux 1992]
- AtbioF; Arabidopsis thaliana [Pinon 2005]
- BioF; Mycolicibacterium smegmatis, Escherichia coli, Bacillus subtilis [Fan 2014, Fan 2015, Manandhar 2018]
- bioF protein; Escherichia coli, Mycobacterium tuberculosis [Mann 2009]
- DAPA AT; Escherichia coli, Mycobacterium tuberculosis [Mann 2009]
- KAPA synthase; Mycobacterium tuberculosis, Arabidopsis thaliana, Mycolicibacterium smegmatis [Bhor 2006, Pinon 2005, Fan 2014, Fan 2015]
- KAPA synthetase; Alcaligenes faecalis, Bacillus subtilis, Escherichia coli, Enterobacter cloacae, Lysinibacillus sphaericus, Kocuria rosea, Pseudomonas fluorescens, Klebsiella aerogenes, Citrobacter freundii, Erwinia aroidea [Izumi 1973a, Izumi 1973b]
- KAPAS; Arabidopsis thaliana [Hahn 2015]
- SxtA; Cylindrospermopsis raciborskii [Chun 2019]

References:
[Izumi 1981] Izumi, Y.; Kano, Y.; Inagaki, K.; Kawase, N.; Tani, Y.; Yamada, H. Characterization of biotin biosynthetic enzymes of Bacillus sphaericus: a dethiobiotin producing bacterium (1981), Agric. Biol. Chem., 45, 1983-1989.
[Eidenberg 1968] Eidenberg, M.A.; Star, C. Synthesis of 7-oxo-8-aminopelargonic acid, a biotin vitamer, in cell-free extracts of Escherichia coli biotin auxotrophs (1968), J. Bacteriol., 96, 1291-1297.
[Ploux 1992] Ploux, O.; Marquet, A. The 8-amino-7-oxopelargonate synthase from Bacillus sphaericus. Purification and preliminary characterization of the cloned enzyme overproduced in Escherichia coli (1992), Biochem. J., 283, 327-331.
[Otsuka 1988] Otsuka, A.J.; Buoncristiani, M.R.; Howard, P.K.; Flamm, J.; Johnson, C.; Yamamoto, R.; Uchida, K.; Cook, C.; Ruppert, J.; Matsuzaki, J. The Escherichia coli biotin biosynthetic enzyme sequences predicted from the nucleotide sequence of the bio operon (1988), J. Biol. Chem., 263, 19577-19585.
[Izumi 1973a] Izumi, Y.; Sato, K.; Tani, Y.; Ogata, K. Distribution of 7-keto-8-aminopelargonic acid synthetase in bacteria and the control mechanism of the enzyme activity (1973), Agric. Biol. Chem., 37, 1335-1340.
[Izumi 1973b] Izumi, Y.; Morita, H.; Tani, Y.; Ogata, K. Partial purification and some properties of a 7-keto-8-aminopelargonic acid synthetase, an enzyme involved in biotin biosynthesis (1973), Agric. Biol. Chem., 37, 1327-1333.
[Ploux 1996] Ploux, O.; Marquet, A. Mechanistic studies on the 8-amino-7-oxopelargonate synthase, a pyridoxal-5'-phosphate-dependent enzyme involved in biotin biosynthesis (1996), Eur. J. Biochem., 236, 301-308.
[Ploux 1999] Ploux, O.; Breyne, O.; Carillon, S.; Marquet, A. Slow-binding and competitive inhibition of 8-amino-7-oxopelargonate synthase, a pyridoxal-5'-phosphate-dependent enzyme involved in biotin biosynthesis, by substrate and intermediate analogs: kinetic and binding studies (1999), Eur. J. Biochem., 259, 63-70.
[Spinelli 1996] Spinelli, S.; Ploux, O.; Marquet, A.; Anguille, C.; Jelsch, C.; Cambillau, C.; Martinez, C. Crystallization and preliminary x-ray study of the 8-amino-7-oxopelargonate synthase from Bacillus sphaericus (1996), Acta Crystallogr. Sect. D, 52, 866-868.
[Webster 1998] Webster, S.P.; Campopiano, D.J.; Alexeev, D.; Alexeeva, M.; Watt, R.M.; Sawyer, L.; Baxter, R.L. Characterization of 8-amino-7-oxononanoate synthase: a bacterial PLP-dependent, acyl CoA condensing enzyme (1998), Biochem. Soc. Trans., 26, S268.
[Alexeev 1998] Alexeev, D.; Alexeeva, M.; Baxter, R.L.; Campopiano, D.J.; Webster, S.P.; Sawyer, L. The crystal structure of 8-amino-7-oxononanoate synthase: a bacterial PLP-dependent, acyl-CoA-condensing enzyme (1998), J. Mol. Biol., 284, 401-419.
[Webster 2000] Webster, S.P.; Alexeev, D.; Campopiano, D.J.; Watt, R.M.; Alexeeva, M.; Sawyer, L.; Baxter, R.L. Mechanism of 8-amino-7-oxononanoate synthase: spectroscopic, kinetic, and crystallographic studies (2000), Biochemistry, 39, 516-528.
[Kerbarh 2006] Kerbarh, O.; Campopiano, D.J.; Baxter, R.L. Mechanism of alpha-oxoamine synthases: identification of the intermediate Claisen product in the 8-amino-7-oxononanoate synthase reaction (2006), Chem. Commun. (Camb. ), 2006, 60-62.
[Bhor 2006] Bhor, V.M.; Dev, S.; Vasanthakumar, G.R.; Kumar, P.; Sinha, S.; Surolia, A. Broad substrate stereospecificity of the Mycobacterium tuberculosis 7-keto-8-aminopelargonic acid synthase: spectroscopic and kinetic studies (2006), J. Biol. Chem., 281, 25076-25088.
[Alexeev 2006] Alexeev, D.; Baxter, R.L.; Campopiano, D.J.; Kerbarh, O.; Sawyer, L.; Tomczyk, N.; Watt, R.; Webster, S.P. Suicide inhibition of alpha-oxamine synthases: structures of the covalent adducts of 8-amino-7-oxononanoate synthase with trifluoroalanine (2006), Org. Biomol. Chem., 4, 1209-1212.
[Pinon 2005] Pinon, V.; Ravanel, S.; Douce, R.; Alban, C. Biotin synthesis in plants. The first committed step of the pathway is catalyzed by a cytosolic 7-keto-8-aminopelargonic acid synthase (2005), Plant Physiol., 139, 1666-1676.
[Mann 2009] Mann, S.; Colliandre, L.; Labesse, G.; Ploux, O. Inhibition of 7,8-diaminopelargonic acid aminotransferase from Mycobacterium tuberculosis by chiral and achiral anologs of its substrate: biological implications (2009), Biochimie, 91, 826-834.
[Turbeville 2011] Turbeville, T.D.; Zhang, J.; Adams, W.C.; Hunter, G.A.; Ferreira, G.C. Functional asymmetry for the active sites of linked 5-aminolevulinate synthase and 8-amino-7-oxononanoate synthase (2011), Arch. Biochem. Biophys., 511, 107-117.
[Kubota 2012] Kubota, T.; Izumi, Y. Detection and characterization of a thermophilic biotin biosynthetic enzyme, 7-keto-8-aminopelargonic acid synthase, from various thermophiles (2012), Biosci. Biotechnol. Biochem., 76, 685-690.
[Cho 2012] Cho, J.; Kang, S.; Choi, J.; Ko, Y.; Hwang, I.; Kang, N. The identification of binding mode for Arabidopsis thaliana 7-keto-8-aminopelargonic acid synthase (AtKAPAS) inhibitors (2012), Bull. Korean Chem. Soc., 33, 1597-1602.
[Hwang 2010] Hwang, I.; Choi, J.; Song, H.; Cho, S.; Lim, H.; Park, N.; Lee, D. Validation of 7-keto-8-aminopelargonic acid synthase as a potential herbicide target with lead compound triphenyltin acetate (2010), Pestic. Biochem. Physiol., 97, 24-31.
[Fan 2014] Fan, S.; Li, D.; Fleming, J.; Hong, Y.; Chen, T.; Zhou, L.; Bi, L.; Wang, D.; Zhang, X.; Chen, G. Purification and X-ray crystallographic analysis of 7-keto-8-aminopelargonic acid (KAPA) synthase from Mycobacterium smegmatis (2014), Acta Crystallogr. Sect. F, 70, 1372-1375.
[Fan 2015] Fan, S.; Li, D.F.; Wang, D.C.; Fleming, J.; Zhang, H.; Zhou, Y.; Zhou, L.; Zhou, J.; Chen, T.; Chen, G.; Zhang, X.E.; Bi, L. Structure and function of Mycobacterium smegmatis 7-keto-8-aminopelargonic acid (KAPA) synthase (2015), Int. J. Biochem. Cell Biol., 58, 71-80.
[Hahn 2015] Hahn, H.G.; Choi, J.S.; Lim, H.K.; Lee, K.I.; Hwang, I.T. Triazolyl phenyl disulfides: 8-amino-7-oxononanoate synthase inhibitors as potential herbicides (2015), Pestic. Biochem. Physiol., 125, 78-83.
[Lin 2019] Lin, L.; Jiang, N.; Wu, H.; Mei, Y.; Yang, J.; Tan, R. Cytotoxic and antibacterial polyketide-indole hybrids synthesized from indole-3-carbinol by Daldinia eschscholzii (2019), Acta Pharm. Sin. B, 9, 369-380 .
[Manandhar 2018] Manandhar, M.; Cronan, J.E. A Canonical biotin synthesis enzyme, 8-amino-7-oxononanoate synthase (BioF), utilizes different acyl chain donors in Bacillus subtilis and Escherichia coli (2018), Appl. Environ. Microbiol., 84, e02084-17 .
[Chun 2019] Chun, S.W.; Narayan, A.R.H. Biocatalytic synthesis of alpha-amino ketones (2019), Synlett, 30, 1269-1274 .